glutaurine
Rattus norvegicus, Comparative Toxicogenomics Database, MeSH C020903

Effects on cell and tissue processes:
- [Cisplatin affects regulation of metabolic process] which results in increased abundance of glutaurine, in Urine (PMID 31926187)
